L-alanine biosynthesis III

Organism: Escherichia coli K-12 MG1655
Source: EcoCyc 27.1

Identifier: PWY0-1021
Pathway class: Alanine Biosynthesis
Part of: superpathway of L-alanine biosynthesis
Evidence: experimental
References: PMID 10753862

Summary:
Alanine is an essential component of protein (as L-alanine) and peptidoglycan (as a roughly 3:1 mix of D- and L-alanine). Only about a tenth of total alanine synthesized is incorporated into peptidoglycan.

At least three pathways (L-alanine biosynthesis I, L-alanine biosynthesis II, and L-alanine biosynthesis III) contribute to the synthesis of alanine. Alanine biosynthesis III is carried out in a single step by cysteine desulfurase, in a reaction that is critical for generation of iron-sulfur clusters, thiouridine groups in tRNAs, and a number of other sulfur- and selenium-containing proteins. Although this pathway does generate alanine, a major role in generating the cellular supply of alanine has not been demonstrated.

Reactions in order:
1. L-cysteine + an unsulfurated sulfur acceptor => L-alanine + S-sulfanyl-[sulfur-acceptor] (EC 2.8.1.7; RXN-12588)
   enzyme: cysteine desulfurase, encoded by iscS (b2530); evidence: experimental, PMID 8663056

Genes (2): iscS, thiS
